Organism: Saccharomyces cerevisiae S288C
Source: CYC2008 curated catalogue

Subunits:
1. DSS1
2. SUV3

Method: Affinity Capture-MS
References: PMID 12426313

Complex: degradosome